probable two-component response regulator (PA2572)

Organism: Pseudomonas aeruginosa PAO1
Location: Cytoplasmic
General function: regulation of cell motility, phosphorelay signal transduction system